LINC01476 (Homo sapiens): relations recorded in Comparative Toxicogenomics Database

LINC01476 is affected by Aflatoxin B2 alpha [PMID 30157460].